Pyridoxal 5'-phosphate biosynthesis in Suberites domuncula (Sponge)

Class: Cofactor biosynthesis

Member: Pyridoxal 5'-phosphate synthase subunit SNZERR, gene SNZERR, UniProt Q8WPW2, EC 4.3.3.6
  aldehydo-D-ribose 5-phosphate + D-glyceraldehyde 3-phosphate + L-glutamine = pyridoxal 5'-phosphate + L-glutamate + phosphate + 3 H2O + H(+) [RHEA:31507]
